# LCN6
Organism: Homo sapiens
Identifier: P62502
Protein name: Epididymal-specific lipocalin-6

Regulation collected from pathway and interaction resources:
HIF1A (Hypoxia-inducible factor 1-alpha) regulates transcription of LCN6 [HTRIdb; PMID 19828020]

Intercellular roles and location: ecm, extracellular, secreted